MNXR123623: cis-delta17-3-oxo-C36:1-[acyl-carrier protein] reductase

Reaction: O-{S-[(3R,17Z)-3-hydroxyhexatriacontenoylpantetheine]-4'-phosphoryl}-L-serine(1-) residue + NADP(+) = O-{S-[(17Z)-3-oxohexatriacontenoylpantetheine]-4'-phosphoryl}-L-serine(1-) residue + H(+) + NADPH
Mass and charge balanced.
Compounds:
- O-{S-[(3R,17Z)-3-hydroxyhexatriacontenoylpantetheine]-4'-phosphoryl}-L-serine(1-) residue (MNXM11081; chebi:87917), C50H93N3O10PS*2, charge -1, SMILES [*]N[C@@H](COP(=O)([O-])OCC(C)(C)[C@@H](O)C(=O)NCCC(=O)NCCSC(=O)C[C@H](O)CCCCCCCCCCCCC/C=C\CCCCCCCCCCCCCCCCCC)C([*])=O
- NADP(+) (MNXM5; chebi:58349), C21H25N7O17P3, charge -3, SMILES NC(=O)C1=CC=C[N+]([C@@H]2O[C@H](COP(=O)([O-])OP(=O)([O-])OC[C@H]3O[C@@H](N4C=NC5=C4N=CN=C5N)[C@H](OP(=O)([O-])[O-])[C@@H]3O)[C@@H](O)[C@H]2O)=C1
- O-{S-[(17Z)-3-oxohexatriacontenoylpantetheine]-4'-phosphoryl}-L-serine(1-) residue (MNXM11082; chebi:87916), C50H91N3O10PS*2, charge -1, SMILES [*]N[C@@H](COP(=O)([O-])OCC(C)(C)[C@@H](O)C(=O)NCCC(=O)NCCSC(=O)CC(=O)CCCCCCCCCCCCC/C=C\CCCCCCCCCCCCCCCCCC)C([*])=O
- H(+) (MNXM1; mnx:PROTON), H, charge 1, SMILES [H+]
- NADPH (MNXM738702; chebi:57783), C21H26N7O17P3, charge -4, SMILES NC(=O)C1=CN([C@@H]2O[C@H](COP(=O)([O-])OP(=O)([O-])OC[C@H]3O[C@@H](N4C=NC5=C4N=CN=C5N)[C@H](OP(=O)([O-])[O-])[C@@H]3O)[C@@H](O)[C@H]2O)C=CC1
EC numbers: 1.1.1.100 (3-oxoacyl-[acyl-carrier-protein] reductase); 1.1.1.M9

The same reaction in each source database:
- MetaCyc RXN1G-881 (cis-delta17-3-oxo-C36:1-[acyl-carrier protein] reductase): a cis-delta17-3-hydroxyC36:1-[acp] + NADP+ <= a cis-delta17-3-oxo-C36:1-[acp] + NADPH + H+
- ModelSEED rxn26711 (cis-delta17-3-oxo-C36:1-[acyl-carrier protein] reductase; RXN1G-881.c): NADPH + H+ + a cis-delta17-3-oxo-C36:1-[acp] = NADP + a cis-delta17-3-hydroxyC36:1-[acp]
- ModelSEED rxn38659 (cis-delta17-3-oxo-C36:1-[acyl-carrier protein] reductase; RXN1G-881.d): NADPH + H+ + a cis-delta17-3-oxo-C36:1-[acp] = NADP + a cis-delta17-3-hydroxyC36:1-[acp]
- ModelSEED rxn38660 (cis-delta17-3-oxo-C36:1-[acyl-carrier protein] reductase; RXN1G-881.m): NADPH + H+ + a cis-delta17-3-oxo-C36:1-[acp] = NADP + a cis-delta17-3-hydroxyC36:1-[acp]
- ModelSEED rxn38661 (cis-delta17-3-oxo-C36:1-[acyl-carrier protein] reductase; RXN1G-881.n): NADPH + H+ + a cis-delta17-3-oxo-C36:1-[acp] = NADP + a cis-delta17-3-hydroxyC36:1-[acp]
